# Phosphate:Na+ Symporter (PNaS)
Organism: Homo sapiens
Source: TCDB, family

Members (3):
- SLC34A1, SLC34A2, SLC34A3